Secretoglobins
Organism: Homo sapiens
Source: HGNC, mainclass

Members (11):
SCGB1A1, SCGB1C1, SCGB1C2, SCGB1D1, SCGB1D2, SCGB1D4, SCGB2A1, SCGB2A2, SCGB2B2, SCGB3A1, SCGB3A2